hsa-miR-377-5p
Homo sapiens, DIANA-TarBase

Experimentally supported targets (127):
- ACSL3 (acyl-CoA synthetase long chain family member 3)
- ADAM9 (ADAM metallopeptidase domain 9)
- AHR (aryl hydrocarbon receptor)
- ALDH1L2 (aldehyde dehydrogenase 1 family member L2)
- ALG3 (ALG3 alpha-1,3- mannosyltransferase)
- ALG9 (ALG9 alpha-1,2-mannosyltransferase)
- AP2A1 (adaptor related protein complex 2 subunit alpha 1)
- AQR (aquarius intron-binding spliceosomal factor)
- ARF1 (ARF GTPase 1)
- ARHGEF17 (Rho guanine nucleotide exchange factor 17)
- ATG5 (autophagy related 5)
- ATXN7 (ataxin 7)
- BBS5 (Bardet-Biedl syndrome 5)
- BCAR1 (BCAR1 scaffold protein, Cas family member)
- BCORL1 (BCL6 corepressor like 1)
- BIRC6 (baculoviral IAP repeat containing 6)
- BKGD (beta-keto-L-gulonate decarboxylase)
- BTBD7 (BTB domain containing 7)
- C1orf56 (chromosome 1 open reading frame 56)
- CCNB1 (cyclin B1)
- CD44 (CD44 molecule (IN blood group))
- CHDH (choline dehydrogenase)
- CIT (citron rho-interacting serine/threonine kinase)
- CKAP2 (cytoskeleton associated protein 2)
- CKAP5 (cytoskeleton associated protein 5)
- CLASP1 (cytoplasmic linker associated protein 1)
- CLDN11 (claudin 11)
- CLIC1 (CLIC family member 1)
- COL5A2 (collagen type V alpha 2 chain)
- COL6A3 (collagen type VI alpha 3 chain)
- COP1 (COP1 E3 ubiquitin ligase)
- CYTH3 (cytohesin 3)
- DDB1 (damage specific DNA binding protein 1)
- DLG5 (discs large MAGUK scaffold protein 5)
- DNAJC13 (DnaJ heat shock protein family (Hsp40) member C13)
- DNMT3A (DNA methyltransferase 3 alpha)
- DPP9 (dipeptidyl peptidase 9)
- DUSP5 (dual specificity phosphatase 5)
- DYNC1H1 (dynein cytoplasmic 1 heavy chain 1)
- DYNLL2 (dynein light chain LC8-type 2)
- E2F4 (E2F transcription factor 4)
- EPHA2 (EPH receptor A2)
- EWSR1 (EWS RNA binding protein 1)
- FAM91A1 (family with sequence similarity 91 member A1)
- FBXO28 (F-box protein 28)
- FCF1 (FCF1 rRNA-processing protein)
- FLVCR1 (FLVCR choline and heme transporter 1)
- FTL (ferritin light chain)
- GGA3 (golgi associated, gamma adaptin ear containing, ARF binding protein 3)
- GORAB (golgin, RAB6 interacting)
- GPRC5B (G protein-coupled receptor class C group 5 member B)
- H2BC21 (H2B clustered histone 21)
- H3-3B (H3.3 histone B)
- IDUA (alpha-L-iduronidase)
- IGF2BP3 (insulin like growth factor 2 mRNA binding protein 3)
- ITPRID2 (ITPR interacting domain containing 2)
- JAK1 (Janus kinase 1)
- KCNJ6 (potassium inwardly rectifying channel subfamily J member 6)
- KDM6A (lysine demethylase 6A)
- KMT2A (lysine methyltransferase 2A)
- KPNA2 (karyopherin subunit alpha 2)
- LBR (lamin B receptor)
- LOXHD1 (lipoxygenase homology PLAT domains 1)
- LOXL4 (lysyl oxidase like 4)
- LRRC58 (leucine rich repeat containing 58)
- LRRFIP1 (LRR binding FLII interacting protein 1)
- LTBP1 (latent transforming growth factor beta binding protein 1)
- LUZP1 (leucine zipper protein 1)
- MAML2 (mastermind like transcriptional coactivator 2)
- MBTD1 (mbt domain containing 1)
- MYH9 (myosin heavy chain 9)
- MYO9B (myosin IXB)
- NF2 (NF2, moesin-ezrin-radixin like (MERLIN) tumor suppressor)
- NR4A3 (nuclear receptor subfamily 4 group A member 3)
- NRXN1 (neurexin 1)
- NUCLEOLIN (nucleolin multifunctional protein)
- PABIR1 (PP2A Aalpha (PPP2R1A) and B55A (PPP2R2A) interacting phosphatase regulator 1)
- PBRM1 (polybromo 1)
- PFN1 (profilin 1)
- PGAP4 (post-GPI attachment to proteins GalNAc transferase 4)
- PRAF2 (PRA1 domain family member 2)
- PREPL (prolyl endopeptidase like)
- PRPF8 (pre-mRNA processing factor 8)
- PRRC2C (proline rich coiled-coil 2C)
- PSMB5 (proteasome 20S subunit beta 5)
- PSMD7 (proteasome 26S subunit, non-ATPase 7)
- PTPN14 (protein tyrosine phosphatase non-receptor type 14)
- RAB3IP (RAB3A interacting protein)
- RASA1 (RAS p21 protein activator 1)
- RASA2 (RAS p21 protein activator 2)
- RASSF3 (Ras association domain family member 3)
- RBM4 (RNA binding motif protein 4)
- RBMS2 (RNA binding motif single stranded interacting protein 2)
- RIF1 (replication timing regulatory factor 1)
- RMND5A (required for meiotic nuclear division 5 homolog A)
- RNH1 (ribonuclease/angiogenin inhibitor 1)
- RNPEPL1 (arginyl aminopeptidase like 1)
- RPN1 (ribophorin I)
- SDHAF2 (succinate dehydrogenase complex assembly factor 2)
- SEC13 (SEC13 homolog, nuclear pore and COPII component)
- SEPTIN2 (septin 2)
- SFT2D2 (SFT2 domain containing 2)
- SLC25A39 (solute carrier family 25 member 39)
- SNX33 (sorting nexin 33)
- SPCS3 (signal peptidase complex subunit 3)
- SRRM2 (serine/arginine repetitive matrix 2)
- STT3B (STT3 oligosaccharyltransferase complex catalytic subunit B)
- SUGP2 (SURP and G-patch domain containing 2)
- TBC1D13 (TBC1 domain family member 13)
- TLNRD1 (talin rod domain containing 1)
- TMEM132B (transmembrane protein 132B)
- TMEM200A (transmembrane protein 200A)
- TMX2 (thioredoxin related transmembrane protein 2)
- TRIO (trio Rho guanine nucleotide exchange factor)
- TRIP12 (thyroid hormone receptor interactor 12)
- TTBK2 (tau tubulin kinase 2)
- TTC39B (tetratricopeptide repeat domain 39B)
- TUB (TUB bipartite transcription factor)
- UBR4 (ubiquitin protein ligase E3 component n-recognin 4)
- VCL (vinculin)
- WNK1 (WNK lysine deficient protein kinase 1)
- XPO4 (exportin 4)
- YWHAG (tyrosine 3-monooxygenase/tryptophan 5-monooxygenase activation protein gamma)
- ZFR (zinc finger RNA binding protein)
- ZNF207 (zinc finger protein 207)
- ZNF24 (zinc finger protein 24)
- ZNF619 (zinc finger protein 619)
